A human gene variant entry

[Variations]
- mutations; OmimVar: 605554

[Networks]
- IgSF CAM signaling (nt06546)

[Diseases]
- Rheumatoid arthritis (H00630)

Name of this variant: SLAMF4 gain-of-function mutation
KEGG variant 51744v1, Homo sapiens
Type: Gain of function
Gene: CD244  CD244 molecule

[References]
- Suzuki A et al. Functional SNPs in CD244 increase the risk of rheumatoid arthritis in a Japanese population. Nat Genet 40:1224-9 (2008) doi:10.1038/ng.205
